Type: protein
Organism: Homo sapiens

Curated causal relations that act on it:
1. Ub:E2 (complex: E2 conjugating enzyme, Ubiquitin) up-regulates the activity of [this protein] by ubiquitination.
  Evidence (PMID 34199813; Homo sapiens): The ubiquitination process is mediated sequentially by three classes of enzymes consisting of a Ub-activating enzyme E1, a Ub-conjugating enzyme E2, and a Ub ligase E3. Ub is first activated by E1 in an adenosine 5′-triphosphate (ATP)-dependent manner t

Regulated entity: TRIM54
Identifier: Q9BYV2
Protein name: Tripartite motif-containing protein 54